iIS312_Epimastigote: *Fatty Acid Degradation
Organism: Trypanosoma cruzi Dm28c
15 reactions and 10 genes.

1. Fatty-acid--CoA ligase (octadecenoate) (FACOAL181_2)
   ATP C10H12N5O13P3 + CoA + Octadecenoate (n-C18:1) ⇌ AMP C10H12N5O7P + Oleoyl CoA n C1819CoA + Diphosphate  (cytosol)
   Genes: TCDM_06202 or TCDM_06206 or TCDM_06208 or TCDM_06209 or TCDM_07463 or TCDM_07762 or TCDM_11993

2. Fatty-acid--CoA ligase (octadecynoate) (FACOAL182_1)
   ATP C10H12N5O13P3 + CoA + Octadecadienoate n C182 ⇌ AMP C10H12N5O7P + Linoleoyl CoA n C1829 12CoA + Diphosphate  (cytosol)
   Genes: TCDM_06202 or TCDM_06206 or TCDM_06208 or TCDM_06209 or TCDM_07463 or TCDM_07762 or TCDM_11993

3. 3-hydroxyacyl-CoA dehydrogenase (acetoacetyl-CoA) (HACD1m_1)
   Acetoacetyl-CoA + H+ + NADH ⇌ S 3 Hydroxybutyryl CoA + NAD+  (mitochondria)
   Genes: TCDM_04758

4. Acyl-CoA dehydrogenase (16:0) (ACOADH160_m)
   FAD + Palmitoyl-CoA (n-C16:0CoA) → FADH2 + Trans-Hexadec-2-enoyl-CoA  (mitochondria)
   Genes: TCDM_06407 or TCDM_14107

5. Tetradecanoyl-CoA dehydrogenase (TDCOADm)
   FAD + Tetradecanoyl-CoA (n-C14:0CoA) → FADH2 + Trans Tetradec 2 enoyl CoA  (mitochondria)
   Genes: TCDM_06407 or TCDM_14107

6. Dodecanoyl-CoA dehydrogenase (DDCOADm)
   Dodecanoyl CoA n C120CoA + FAD → Trans Dodec 2 enoyl CoA + FADH2  (mitochondria)
   Genes: TCDM_06407 or TCDM_14107

7. Decanoyl-CoA dehydrogenase (DCCOADm)
   Decanoyl CoA + FAD → Trans Dec 2 enoyl CoA + FADH2  (mitochondria)
   Genes: TCDM_06407 or TCDM_14107

8. Octanoyl-CoA dehydrogenase (OCCOADm)
   FAD + Octanoyl-CoA (n-C8:0CoA) → FADH2 + Trans Oct 2 enoyl CoA  (mitochondria)
   Genes: TCDM_06407 or TCDM_14107

9. Hexanoyl-CoA dehydrogenase (HXCOADm)
   FAD + Hexanoyl-CoA (n-C6:0CoA) → FADH2 + Trans Hex 2 enoyl CoA  (mitochondria)
   Genes: TCDM_06407 or TCDM_14107

10. Butyryl-CoA dehydrogenase (BTCOADm)
   Butanoyl-CoA + FAD → Trans But 2 enoyl CoA + FADH2  (mitochondria)
   Genes: TCDM_06407 or TCDM_14107

11. Fatty acid  CoA ligase  hexadecanoate (FACOAL160), EC 6.2.1.3
   ATP C10H12N5O13P3 + CoA + Hexadecanoate (n-C16:0) ⇌ AMP C10H12N5O7P + Palmitoyl-CoA (n-C16:0CoA) + Diphosphate  (cytosol)
   Genes: TCDM_06202 or TCDM_06206 or TCDM_06208 or TCDM_06209 or TCDM_07463 or TCDM_07762 or TCDM_11993

12. Fatty-acid--CoA ligase (gamla) (FACOAL1)
   ATP C10H12N5O13P3 + CoA + Gamma linolenic acid 183 ⇌ AMP C10H12N5O7P + Gamma Linoyl CoA n C1836 9 12CoA + Diphosphate  (cytosol)
   Genes: TCDM_06202 or TCDM_06206 or TCDM_06208 or TCDM_06209 or TCDM_07463 or TCDM_07762 or TCDM_11993

13. Fatty-acid--CoA ligase (alpla) (FACOAL2)
   Alpha linolenic acid 183 + ATP C10H12N5O13P3 + CoA ⇌ Alpha Linoyl CoA n C1839 12 15CoA + AMP C10H12N5O7P + Diphosphate  (cytosol)
   Genes: TCDM_06202 or TCDM_06206 or TCDM_06208 or TCDM_06209 or TCDM_07463 or TCDM_07762 or TCDM_11993

14. Fatty acid  CoA ligase  tetradecanoate (FACOAL140)
   ATP C10H12N5O13P3 + CoA + Tetradecanoate (n-C14:0) ⇌ AMP C10H12N5O7P + Diphosphate + Tetradecanoyl-CoA (n-C14:0CoA)  (cytosol)
   Genes: TCDM_06202 or TCDM_06206 or TCDM_06208 or TCDM_06209 or TCDM_07463 or TCDM_07762 or TCDM_11993

15. Fatty acid  CoA ligase  octadecanoate (FACOAL180_2), EC 6.2.1.3
   ATP C10H12N5O13P3 + CoA + Octadecanoate (n-C18:0) ⇌ AMP C10H12N5O7P + Diphosphate + Stearyl CoA n C180CoA  (cytosol)
   Genes: TCDM_06202 or TCDM_06206 or TCDM_06208 or TCDM_06209 or TCDM_07463 or TCDM_07762 or TCDM_11993

Genes: TCDM_06202, TCDM_06206, TCDM_06208, TCDM_06209, TCDM_07463, TCDM_07762, TCDM_11993, TCDM_04758, TCDM_06407, TCDM_14107